Type: protein
Organism: Homo sapiens

Curated causal relations that act on it:
1. [this protein] ([this protein]) up-regulates the activity of [this protein] by phosphorylation at Thr1161 (ERGKLFYtFCGTIEY), Thr1165 (LFYTFCGtIEYCAPE).
  Evidence (PMID 11459942; in vitro): We present evidence that the activity of [this protein] is regulated by two mechanisms. Autophosphorylation at two threonine residues located within the activation loop significantly increases catalytic activity.

Regulated entity: PASK
Identifier: Q96RG2
Protein name: PAS domain-containing serine/threonine-protein kinase